ATMIN (Homo sapiens): relations recorded in Comparative Toxicogenomics Database

ATMIN is affected by 17beta-hydroxy-5alpha-androstan-3-one [PMID 29581250]; Lactic Acid [PMID 30851411]; Selenium [PMID 19244175]; Vitamin E [PMID 19244175]; all-trans-retinoic acid [PMID 33167477]; antimycin A [PMID 33512557]; benzo[a]pyrene [PMID 26238291]; benzo[a]pyrene diol epoxide I [PMID 26238291]; cadmium atom [PMID 23369406]; cobalt dichloride [PMID 19376846, 24386269]; cyclosporin A [PMID 25562108]; deguelin [PMID 33512557]; dicrotophos [PMID 28302478]; doxorubicin [PMID 29803840]; fenpyroximate [PMID 33512557]; leflunomide [PMID 28988120]; methyl methanesulfonate [PMID 23649840]; ozone [PMID 35430440]; paracetamol [PMID 26690555]; pyrimidifen [PMID 33512557]; rotenone [PMID 33512557]; sodium arsenite [PMID 22714537]; sunitinib [PMID 31533062]; tebufenpyrad [PMID 33512557]; valproic acid [PMID 23179753, 25979313, 29154799].